Mfsd8 (MGI:MGI:1919425)
GO-CAM causal activity model. Organism: Mus musculus.

Annotated activities:
- Mfsd8 has no recorded molecular function [no data found: GO_REF:0000015]
- Mfsd8 acts causally upstream of or within lysosome organization [mutant phenotype: PMID 26681805]
- Mfsd8 acts causally upstream of or within regulation of lysosomal protein catabolic process [mutant phenotype: PMID 29514215]
- Mfsd8 acts causally upstream of or within lysosome organization (occurs in hippocampus) [mutant phenotype: PMID 24423645]
- Mfsd8 acts causally upstream of or within TORC1 signaling [mutant phenotype: PMID 29514215]
- Mfsd8 acts causally upstream of or within autophagosome maturation [mutant phenotype: PMID 29514215]
- Mfsd8 acts causally upstream of or within regulation of autophagy (occurs in brain) [mutant phenotype: PMID 26681805]
- Mfsd8 acts causally upstream of or within neuron development [mutant phenotype: PMID 26681805]
Other statements:
- Mfsd8 (located in lysosome (part of liver)) [direct assay: PMID 24423645]
- Mfsd8 (located in lysosome) [direct assay: PMID 20826447]
- Mfsd8 (located in membrane) [direct assay: PMID 26681805]